iMM904: Nucleotide Salvage Pathway
Organism: Saccharomyces cerevisiae S288C
82 reactions and 30 genes.

reaction | equation | compartment | EC | gene rule | PMID
Adenylate kinase | AMP + ATP <-> 2 ADP | cytosol | 2.7.4.3 | ADK1 | -
Adenylate kinase  mitochondrial | AMP + ATP <-> 2 ADP | mitochondria | 2.7.4.3 | ADK2 | -
Adentylate kinase (GTP) | AMP + GTP <-> ADP + GDP | cytosol | 2.7.4.10, 2.7.4.4 | ADK1 | -
Adentylate kinase  GTP | AMP + GTP <-> ADP + GDP | mitochondria | 2.7.4.10, 2.7.4.4 | ADK2 | -
Adentylate kinase  ITP   mitochondrial | AMP + ITP <-> ADP + IDP | mitochondria | - | ADK2 | -
AMP nucleosidase | AMP + H2O -> Adenine + Alpha-D-Ribose 5-phosphate | cytosol | 3.2.2.4 | AMD1 or YBR284W or YJL070C | -
Adenine deaminase | Adenine + H2O + H+ -> Hypoxanthine + Ammonium | cytosol | 3.5.4.2 | AAH1 | -
Hypoxanthine phosphoribosyltransferase (Hypoxanthine) | Hypoxanthine + 5-Phospho-alpha-D-ribose 1-diphosphate -> IMP + Diphosphate | cytosol | 2.4.2.8 | HPT1 | -
5'-nucleotidase (IMP) | H2O + IMP -> Inosine + Phosphate | cytosol | 3.1.3.5, 3.1.3.99 | ISN1 | -
Insosine kinase | ATP + Inosine -> ADP + H+ + IMP | cytosol | 2.7.1.73 | - | -
Purine-nucleoside phosphorylase (Inosine) | Inosine + Phosphate <-> Hypoxanthine + Alpha-D-Ribose 1-phosphate | cytosol | 2.4.2.15, 2.4.2.1 | PNP1 | -
Purine-nucleoside phosphorylase (Deoxyinosine) | Deoxyinosine + Phosphate <-> 2-Deoxy-D-ribose 1-phosphate + Hypoxanthine | cytosol | 2.4.2.1, 2.4.2.4 | PNP1 | -
Purine-nucleoside phosphorylase (Deoxyadenosine) | Deoxyadenosine + Phosphate <-> 2-Deoxy-D-ribose 1-phosphate + Adenine | cytosol | 2.4.2.1 | PNP1 | -
Purine-nucleoside phosphorylase (Deoxyguanosine) | Deoxyguanosine + Phosphate <-> 2-Deoxy-D-ribose 1-phosphate + Guanine | cytosol | 2.4.2.1, 2.4.2.4 | PNP1 | -
Guanine deaminase | Guanine + H2O + H+ -> Ammonium + Xanthine | cytosol | 3.5.4.3 | GUD1 | -
Xanthine phosphoribosyltransferase | 5-Phospho-alpha-D-ribose 1-diphosphate + Xanthine -> Diphosphate + Xanthosine 5'-phosphate | cytosol | 2.4.2.8, 2.4.2.22 | XPT1 | -
5'-nucleotidase (XMP) | H2O + Xanthosine 5'-phosphate -> Phosphate + Xanthosine | cytosol | 3.1.3.5 | - | -
Purine-nucleoside phosphorylase (Xanthosine) | Phosphate + Xanthosine <-> Alpha-D-Ribose 1-phosphate + Xanthine | cytosol | 2.4.2.1, 2.4.2.- | PNP1 | -
Purine-nucleoside phosphorylase (Adenosine) | Adenosine + Phosphate <-> Adenine + Alpha-D-Ribose 1-phosphate | cytosol | 2.4.2.1 | PNP1 | -
Adenine phosphoribosyltransferase | Adenine + 5-Phospho-alpha-D-ribose 1-diphosphate -> AMP + Diphosphate | cytosol | 2.4.2.8, 2.4.2.7 | APT1 or APT2 | -
Purine-nucleoside phosphorylase (Guanosine) | Guanosine + Phosphate <-> Guanine + Alpha-D-Ribose 1-phosphate | cytosol | 2.4.2.15, 2.4.2.1 | PNP1 | -
Guanine phosphoribosyltransferase | Guanine + 5-Phospho-alpha-D-ribose 1-diphosphate -> GMP + Diphosphate | cytosol | 2.4.2.8, 2.4.2.7, 2.4.2.22 | HPT1 | -
5'-nucleotidase (GMP) | GMP + H2O -> Guanosine + Phosphate | cytosol | 3.1.3.5 | - | -
Ribosylpyrimidine nucleosidase | Guanosine + H2O -> Guanine + D-Ribose | cytosol | 3.2.2.8, 3.2.2.1 | URH1 | -
Guanosine kinase | ATP + Guanosine -> ADP + GMP + H+ | cytosol | 2.7.1.73 | - | -
Pyrimidine-nucleoside phosphorylase (uracil) | Phosphate + Uridine <-> Alpha-D-Ribose 1-phosphate + Uracil | cytosol | 2.4.2.3, 2.4.2.2 | - | -
ATP diphosphohydrolase | ATP + 2 H2O -> AMP + 2 H+ + 2 Phosphate | cytosol | 3.6.1.5 | YND1 | -
CMP nucleosidase | CMP + H2O -> Cytosine + Alpha-D-Ribose 5-phosphate | cytosol | 3.2.2.10 | - | -
Cytidylate kinase (CMP) | ATP + CMP <-> ADP + CDP | cytosol | 2.7.4.25, 2.7.4.14 | - | -
Nucleoside-diphosphate kinase (ATP:CDP) | ATP + CDP <-> ADP + CTP | cytosol | 2.7.4.6 | YNK1 | -
Ribonucleoside triphosphate reductase  CTP | CTP + Reduced thioredoxin -> DCTP + H2O + Oxidized thioredoxin | cytosol | 1.17.4.2 | TRX2 or TRX1 | -
DCTP deaminase | DCTP + H2O + H+ -> DUTP + Ammonium | cytosol | 3.5.4.13 | DCD1 | -
Nucleoside-diphosphate kinase (ATP:dUDP) | ATP + DUDP <-> ADP + DUTP | cytosol | 2.7.4.6 | YNK1 | -
Nucleoside-diphosphate kinase (ATP:dCDP) | ATP + DCDP <-> ADP + DCTP | cytosol | 2.7.4.6 | YNK1 | -
Ribonucleoside-diphosphate reductase (CDP) | CDP + Reduced thioredoxin -> DCDP + H2O + Oxidized thioredoxin | cytosol | 1.17.4.1 | ((RNR1 and RNR2) and TRX1) or ((RNR1 and RNR2) and TRX2) | -
Cytidylate kinase (dCMP) | ATP + DCMP <-> ADP + DCDP | cytosol | 2.7.4.13, 2.7.4.14, 2.7.4.25 | - | -
Deoxyadenylate kinase | ATP + DAMP <-> ADP + DADP | cytosol | 2.7.4.11, 2.7.4.13, 2.7.4.3 | - | -
Nucleoside-diphosphate kinase (ATP:dADP) | ATP + DADP <-> ADP + DATP | cytosol | 2.7.4.6 | YNK1 | -
DTMP kinase | ATP + DTMP <-> ADP + DTDP | cytosol | 2.7.4.13, 2.7.4.12, 2.7.4.9 | CDC8 | -
Nucleoside-diphosphate kinase (ATP:dTDP) | ATP + DTDP <-> ADP + DTTP | cytosol | 2.7.4.6 | YNK1 | -
GTP diphosphohydrolase | GTP + 2 H2O -> GMP + 2 H+ + 2 Phosphate | cytosol | 3.6.1.5 | YND1 | -
Nucleoside diphosphatase  ADP | ADP + H2O -> AMP + H+ + Phosphate | cytosol | 3.6.1.5, 3.1.3.2, 3.6.1.9, 3.6.1.53, 3.6.1.15 | YND1 | -
Nucleoside diphosphatase  GDP | GDP + H2O -> GMP + H+ + Phosphate | cytosol | 3.6.1.6, 3.6.1.5, 3.6.1.42 | YND1 | -
Nucleoside diphosphatase  GDP   Golgi | GDP + H2O -> GMP + H+ + Phosphate | golgi apparatus | 3.6.1.6, 3.6.1.5, 3.6.1.42 | GDA1 | -
Nucleoside diphosphatase  UDP | H2O + UDP -> H+ + Phosphate + UMP | cytosol | 3.6.1.6, 3.6.1.5, 3.1.3.2, 3.6.1.9 | YND1 | -
5'-nucleotidase (UMP) | H2O + UMP -> Phosphate + Uridine | cytosol | 3.1.3.5 | SDT1 | -
UMP kinase | ATP + UMP <-> ADP + UDP | cytosol | 2.7.4.4, 2.7.4.22, 2.7.4.14 | URA6 | -
Nucleoside-diphosphate kinase (ATP:GDP) | ATP + GDP <-> ADP + GTP | cytosol | 2.7.4.6 | YNK1 | -
Nucleoside-diphosphate kinase (ATP:UDP) | ATP + UDP <-> ADP + UTP | cytosol | 2.7.4.6 | YNK1 | -
Ribonucleoside triphosphate reductase  UTP | Reduced thioredoxin + UTP -> DUTP + H2O + Oxidized thioredoxin | cytosol | 1.17.4.2 | TRX1 or TRX2 | -
UTP diphosphohydrolase | 2 H2O + UTP -> 2 H+ + 2 Phosphate + UMP | cytosol | 3.6.1.5 | YND1 | -
5'-nucleotidase (dUMP) | DUMP + H2O -> Deoxyuridine + Phosphate | cytosol | 3.1.3.5, 3.1.3.89 | - | -
5'-nucleotidase (dCMP) | DCMP + H2O -> Deoxycytidine + Phosphate | cytosol | 3.1.3.5, 3.1.3.89 | - | -
Deoxycytidine deaminase | Deoxycytidine + H2O + H+ -> Deoxyuridine + Ammonium | cytosol | 3.5.4.5 | CDD1 | -
5'-nucleotidase (CMP) | CMP + H2O -> Cytidine + Phosphate | cytosol | 3.1.3.5, 3.1.3.91 | SDT1 | -
Cytidine kinase (GTP) | Cytidine + GTP -> CMP + GDP + H+ | cytosol | 2.7.1.48, 2.7.1.213 | URK1 | -
5'-nucleotidase (dTMP) | DTMP + H2O -> Phosphate + Thymidine | cytosol | 3.1.3.35, 3.1.3.89, 3.1.3.5 | - | -
5'-nucleotidase (dAMP) | DAMP + H2O -> Deoxyadenosine + Phosphate | cytosol | 3.1.3.5, 3.1.3.89 | - | -
Deoxyadenosine deaminase | Deoxyadenosine + H2O + H+ -> Deoxyinosine + Ammonium | cytosol | 3.5.4.4 | AAH1 | -
5'-nucleotidase (AMP) | AMP + H2O -> Adenosine + Phosphate | cytosol | 3.1.3.5 | - | -
Adenosine deaminase | Adenosine + H2O + H+ -> Inosine + Ammonium | cytosol | 3.5.4.4 | AAH1 | -
Adenosine kinase | Adenosine + ATP -> ADP + AMP + H+ | cytosol | 2.7.1.74, 2.7.1.20 | ADO1 | -
Adenosine hydrolase | Adenosine + H2O -> Adenine + D-Ribose | cytosol | 3.2.2.8, 3.2.2.7, 3.2.2.1 | URH1 | -
Nucleoside-triphosphatase (GTP) | GTP + H2O -> GDP + H+ + Phosphate | cytosol | 3.6.1.5, 3.6.5.5, 3.6.1.15, 3.6.5.3, 3.6.5.1, 3.6.5.2, 3.6.5.6, 3.6.5.4 | - | -
Ribonucleoside-diphosphate reductase (ADP) | ADP + Reduced thioredoxin -> DADP + H2O + Oxidized thioredoxin | cytosol | 1.17.4.1 | ((RNR3 and RNR2) and TRX1) or ((RNR3 and RNR2) and TRX2) or ((RNR1 and RNR2) and TRX1) or ((RNR1 and RNR2) and TRX2) | -
Ribonucleoside diphosphate reductase  nuclear | ADP + Reduced thioredoxin -> DADP + H2O + Oxidized thioredoxin | nucleus | 1.17.4.1 | ((RNR4 and RNR3) and TRX1) or ((RNR4 and RNR3) and TRX2) or ((RNR1 and RNR4) and TRX1) or ((RNR1 and RNR4) and TRX2) | -
Ribonucleoside-diphosphate reductase (GDP) | GDP + Reduced thioredoxin -> DGDP + H2O + Oxidized thioredoxin | cytosol | 1.17.4.1 | ((RNR1 and RNR2) and TRX1) or ((RNR1 and RNR2) and TRX2) | -
Nucleoside diphosphatase  dGDP | DGDP + H2O -> DGMP + H+ + Phosphate | cytosol | 3.1.3.5, 3.6.1.6 | - | -
5'-nucleotidase (dGMP) | DGMP + H2O -> Deoxyguanosine + Phosphate | cytosol | 3.1.3.5, 3.1.3.89 | - | -
Nucleoside-diphosphate kinase (ATP:dGDP) | ATP + DGDP <-> ADP + DGTP | cytosol | 2.7.4.6 | YNK1 | -
Nucleoside triphosphatase  dGTP | DGTP + H2O -> DGDP + H+ + Phosphate | cytosol | 3.6.1.15 | - | -
Ribonucleoside diphosphate reductase  GDP   nuclear | GDP + Reduced thioredoxin -> DGDP + H2O + Oxidized thioredoxin | nucleus | 1.17.4.1 | ((RNR1 and RNR4) and TRX1) or ((RNR1 and RNR4) and TRX2) | -
Ribonucleoside diphosphate reductase  CDP   nuclear | CDP + Reduced thioredoxin -> DCDP + H2O + Oxidized thioredoxin | nucleus | 1.17.4.1 | ((RNR1 and RNR4) and TRX1) or ((RNR1 and RNR4) and TRX2) | -
Ribonucleoside-diphosphate reductase (UDP) | Reduced thioredoxin + UDP -> DUDP + H2O + Oxidized thioredoxin | cytosol | 1.17.4.1 | ((RNR1 and RNR2) and TRX1) or ((RNR1 and RNR2) and TRX2) | -
Uridylate kinase (dUMP) | ATP + DUMP <-> ADP + DUDP | cytosol | 2.7.4.13, 2.7.4.4, 2.7.4.9 | URA6 | -
Ribonucleoside diphosphate reductase  UDP   nuclear | Reduced thioredoxin + UDP -> DUDP + H2O + Oxidized thioredoxin | nucleus | 1.17.4.1 | ((RNR1 and RNR4) and TRX1) or ((RNR1 and RNR4) and TRX2) | -
Uridylate kinase  dUMP   nuclear | ATP + DUMP <-> ADP + DUDP | nucleus | 2.7.4.13, 2.7.4.4, 2.7.4.9 | URA6 | -
Ribonucleoside triphosphate reductase  ATP | ATP + Reduced thioredoxin -> DATP + H2O + Oxidized thioredoxin | cytosol | 1.17.4.2 | TRX1 or TRX2 | -
Ribonucleoside triphosphate reductase  GTP | GTP + Reduced thioredoxin -> DGTP + H2O + Oxidized thioredoxin | cytosol | 1.17.4.2 | TRX1 or TRX2 | -
UMP kinase  nuclear | ATP + UMP <-> ADP + UDP | nucleus | 2.7.4.4, 2.7.4.22, 2.7.4.14 | URA6 | -
Adentylate kinase (ITP) | AMP + ITP <-> ADP + IDP | cytosol | - | ADK1 | -
Nucleoside diphosphate kinase  ATPIDP | ATP + IDP <-> ADP + ITP | cytosol | 2.7.4.6 | YNK1 | -

Genes: AAH1, ADK1, ADK2, ADO1, URH1, APT1, APT2, AMD1, YBR284W, YJL070C, YND1, DCD1, CDD1, URK1, CDC8, GUD1, HPT1, GDA1, YNK1, ISN1, SDT1, RNR3, RNR2, TRX1, TRX2, RNR1, RNR4, XPT1, URA6, PNP1